# alpha-ADR, alpha-adaptin (Arabidopsis thaliana)

Lipid-related gene in the LIPID MAPS Proteome Database (LMP009862). Gene ID 832340. UniProt Q8LPL6.

Synonyms: alpha-adaptin; alpha-ADR; MDJ22.19; MDJ22_19
Alternate names: alpha-adaptin
Function: Subunit of the adaptor protein complex 2 (AP-2). Adaptor protein complexes function in protein transport via transport vesicles in different membrane traffic pathways. Adaptor protein complexes are vesicle coat components and appear to be involved in cargo selection and vesicle formation. AP-2 is involved in clathrin-dependent endocytosis in which cargo proteins are incorporated into vesicles surrounded by clathrin (clathrin-coated vesicles, CCVs) which are destined for fusion with the early endosome. The complex binds polyphosphoinositides (By similarity). {ECO:0000250}.
Similarity: Belongs to the adaptor complexes large subunit family. {ECO:0000305}.
Similarity: Contains 1 GAE domain. {ECO:0000305}.
Similarity: Contains 4 HEAT repeats. {ECO:0000305}.
Subcellular Location: Membrane, coated pit {ECO:0000250}; Peripheral membrane protein {ECO:0000250}; Cytoplasmic side {ECO:0000250}. Note=Component of the coat surrounding the cytoplasmic face of coated vesicles in the plasma membrane. {ECO:0000250}.
Subunit: Adaptor protein complex 2 (AP-2) is a heterotetramer composed of two large adaptins (alpha-type and beta-type subunits), a medium adaptin (mu-type subunit) and a small adaptin (sigma-type subunit) (By similarity). Binds to EPSIN2. {ECO:0000250}.
KEGG pathways: Endocytosis
GO function: lipid binding (IEA); protein transporter activity (IEA)
GO process: endocytosis (IEA); intracellular protein transport (IEA)
GO component: clathrin adaptor complex (IEA); coated pit (IEA); membrane (IDA); plasma membrane (IDA)
Domains: Adaptor protein complex AP-2, alpha subunit; Armadillo-like helical; Armadillo-type fold; Clathrin adaptor, alpha-adaptin, appendage, C-terminal subdomain; Clathrin adaptor, alpha-adaptin, appendage, Ig-like subdomain; Clathrin adaptor, alpha/beta/gamma-adaptin, appendage, Ig-like subdomain; Clathrin alpha-adaptin/coatomer adaptor, appendage, C-terminal subdomain; Clathrin/coatomer adaptor, adaptin-like, N-terminal; Coatomer/calthrin adaptor appendage, C-terminal subdomain; Coatomer/clathrin adaptor appendage, Ig-like subdomain